MNXR155080: CDP-diacylglycerol: myo-inositol 3-phosphatidyl transferase (16:1(9Z)/20:5(5Z,8Z,11Z,14Z,17Z))

Reaction: CDP-1,2-diacyl-sn-glycerol(16:1(9Z)/20:5(5Z,8Z,11Z,14Z,17Z)) (MNXM1092661) + myo-inositol (MNXM1105941) = Phosphatidylinositol(16:1(9Z)/20:5(5Z,8Z,11Z,14Z,17Z)) (MNXM1093615) + CMP (MNXM1103302)
Not balanced or not checked.
Compounds:
- CDP-1,2-diacyl-sn-glycerol(16:1(9Z)/20:5(5Z,8Z,11Z,14Z,17Z)) (MNXM1092661; biggM:cdp12dgr1619Z205n3)
- myo-inositol (MNXM1105941; chebi:17268), C6H12O6, charge 0, SMILES O[C@H]1[C@H](O)[C@@H](O)[C@H](O)[C@@H](O)[C@H]1O
- Phosphatidylinositol(16:1(9Z)/20:5(5Z,8Z,11Z,14Z,17Z)) (MNXM1093615; biggM:pail1619Z205n3)
- CMP (MNXM1103302; chebi:60377), C9H12N3O8P, charge -2, SMILES NC1=NC(=O)N([C@@H]2O[C@H](COP(=O)([O-])[O-])[C@@H](O)[C@H]2O)C=C1

The same reaction in each source database:
- BiGG CDIPT_HDE_EPA_c (CDP-diacylglycerol: myo-inositol 3-phosphatidyl transferase (16:1(9Z)/20:5(5Z,8Z,11Z,14Z,17Z))): CMP C9H12N3O8P + H+ + Phosphatidylinositol(16:1(9Z)/20:5(5Z,8Z,11Z,14Z,17Z)) = Myo-Inositol + CDP-1,2-diacyl-sn-glycerol(16:1(9Z)/20:5(5Z,8Z,11Z,14Z,17Z))
